MNXR150799: 8-O-methyldihydrosterigmatocystin,[reduced NADPH---hemoprotein reductase]:oxygen oxidoreductase (aflatoxin-B forming)

Reaction: CO2 + 2 [Oxidized NADPH---hemoprotein reductase] + methanol + aflatoxin B2 + H2O = 2 [Reduced NADPH---hemoprotein reductase] + 2 O2 + 8-O-methyldihydrosterigmatocystin
Not balanced or not checked.
Compounds:
- CO2 (MNXM13; chebi:16526), CO2, charge 0, SMILES O=C=O
- [Oxidized NADPH---hemoprotein reductase] (MNXM729103; keggC:C03161)
- methanol (MNXM729799; chebi:17790), CH4O, charge 0, SMILES [H]OC([H])([H])[H]
- aflatoxin B2 (MNXM735522; chebi:48209), C17H14O6, charge 0, SMILES COC1=C2C3=C(C(=O)CC3)C(=O)OC2=C2C(=C1)O[C@H]1OCC[C@@H]21
- H2O (WATER; mnx:WATER), H2O, charge 0, SMILES [H]O[H]
- [Reduced NADPH---hemoprotein reductase] (MNXM728239; keggC:C03024)
- O2 (MNXM735438; chebi:15379), O2, charge 0, SMILES O=O
- 8-O-methyldihydrosterigmatocystin (MNXM740842; chebi:72678), C19H16O6, charge 0, SMILES COC1=C2C(=O)C3=C(OC)C=C4O[C@H]5OCC[C@H]5C4=C3OC2=CC=C1
EC numbers: 1.14.14.117 (aflatoxin B synthase)

The same reaction in each source database:
- KEGG R10320 (8-O-methyldihydrosterigmatocystin,[reduced NADPH---hemoprotein reductase]:oxygen oxidoreductase (aflatoxin-B forming)): Dihydro-O-methylsterigmatocystin + 2 [Reduced NADPH---hemoprotein reductase] + 2 Oxygen <=> Aflatoxin B2 + 2 [Oxidized NADPH---hemoprotein reductase] + H2O + Methanol + CO2
